Pathway figure: An Ingenuity pathway analysis containing about half of the genes in subfactor 8 of Myc factor 6
Paper: A Bayesian Analysis Strategy for Cross-Study Translation of Gene Expression Biomarkers. Joseph Lucas, et al. Stat Appl Genet Mol Biol. 2009 Jan 1;8(1):11. PMC2861325, F9
Candidate Homo sapiens genes, from OCR of the figure and alias matching: BACH2, IPO7, TUBA1C, CCT3, ARRB1, HNRNPR, ARRB2, PPIA, LRRC59, YWHAZ, PSMD2, EIF4G1, RPL7, HSPA9, GOSR2, PROX1, GAPDH, VDAC1, ARF1, MYC, RAC1, TUBG1, PSMD11, CDC7, GLO1, UBE2S, PBK, PSMB7, AURKA, RACGAP1, TP53, AURKB, BUB1, BUB1B, PSMA7, CHEK1, SOD1, NEK2, PSMA3, TTK, STIP1

Caption: An Ingenuity pathway analysis containing about half of the genes in subfactor 8 of Myc factor 6. Also included are 15 of the 16 kinase genes in the set underlying the expression signature of Finetti et al (2008) that is linked to poor prognosis in patients with Luminal type breast cancer (drawn with pentagons) and 6 genes added by Ingenuity by a pathway search (drawn with triangles). Finally, Myc itself is shown as a square in the center with incoming and outgoing edges as solid lines. The high density of known biochemical relationships between the genes in subfactor 8 and the kinases in the Finetti et al signature suggest that this signature and Myc factor 6/subfactor 8 are measuring the activity of the same pathway.
